Xbp1: innate immunity interactions
Curated in InnateDB. Organism: Mus musculus.

- Xbp1 interacts with Ep300 (physical association). anti tag coimmunoprecipitation, epithelial cell, embryonic kidney cell line, PMID 20660350
- Xbp1 interacts with Ifnb1 (physical association; Ifnb1 dna). chromatin immunoprecipitation assay, macrophage, ascites, PMID 26678450
- Xbp1 interacts with Il6 (physical association; Il6 dna). chromatin immunoprecipitation assay, macrophage, bone marrow, PMID 20351694
- Xbp1 interacts with Tnf (physical association). chromatin immunoprecipitation assay, macrophage, bone marrow, PMID 20351694